Reaction: CDP-glycerol + 4-O-[(2R)-1-Glycerophospho]-N-acetyl-beta-D-mannosaminyl-(1->4)-N-acetyl-alpha-D-glucosaminyl-diphospho-ditrans,octacis-undecaprenol <=> CMP + G13172
KEGG reaction R12868

[Equation]
CDP-glycerol + 4-O-[(2R)-1-Glycerophospho]-N-acetyl-beta-D-mannosaminyl-(1->4)-N-acetyl-alpha-D-glucosaminyl-diphospho-ditrans,octacis-undecaprenol <=> CMP + G13172

[Compounds]
  CMP (C00055, C9H14N3O8P)
  CDP-glycerol (C00513, C12H21N3O13P2)

[Pathways]
  Teichoic acid biosynthesis (map00552)

[Enzymes]
  teichoic acid glycerol-phosphate transferase (EC 2.7.8.45)

[Orthologs]
  teichoic acid glycerol-phosphate transferase (tarF, K21591)

[Comment]
  Same as: R11612
